Pathway figure: Signaling from the secretory granule to the nucleus
Paper: Signaling from the secretory granule to the nucleus. Chitra Rajagopal, et al. Crit Rev Biochem Mol Biol. ;47(4):391-406. PMC3920730, F6

Caption: A. In cells depleted of sterols, SCAP transports SREBP from the ER to the Golgi in COP II vesicles. In the Golgi, the luminal loop of SREBP is cleaved by S1P, separating its two transmembrane domains. In the Golgi, S2P cleaves the N-terminal fragment of SREBP in its transmembrane domain to liberate the bHLH leucine zipper domain, which translocates to the nucleus and activates transcription of genes involved in lipid synthesis and uptake. B. In unstressed cells, ATF6 is retained in the ER bound to the chaperone BiP. When unfolded proteins accumulate and bind to BiP, ATF6 lacking BiP translocates to the Golgi complex where it is cleaved sequentially by the same two proteases, S1P and S2P, to release a fragment containing a bZip transcription factor domain. This fragment translocates to the nucleus and activates genes involved in the unfolded protein response pathway.
